Arsenic Trioxide (part 5 of 5)
Rattus norvegicus, Comparative Toxicogenomics Database, MeSH D000077237

- Buthionine Sulfoximine promotes the reaction [Arsenic Trioxide results in increased positive regulation of reactive oxygen species biosynthetic process], in Osteoblasts, Cells, Cultured (PMID 27592447)
- Ditiocarb promotes the reaction [Arsenic Trioxide results in increased positive regulation of reactive oxygen species biosynthetic process], in Osteoblasts, Cells, Cultured (PMID 27592447)
- Ellagic Acid inhibits the reaction [Arsenic Trioxide results in increased positive regulation of reactive oxygen species biosynthetic process], in Mitochondria, Liver (PMID 26628001)
- Genistein inhibits the reaction [Arsenic Trioxide results in increased positive regulation of reactive oxygen species biosynthetic process], in Heart Ventricles, Myocytes, Cardiac, Cells, Cultured (PMID 25144547)
- oxymatrine inhibits the reaction [Arsenic Trioxide results in increased positive regulation of reactive oxygen species biosynthetic process], in Liver (PMID 27713174)
- Resveratrol inhibits the reaction [Arsenic Trioxide results in increased positive regulation of reactive oxygen species biosynthetic process], in Heart Ventricles, Myocytes, Cardiac, Cells, Cultured (PMID 25144547)
- salvianolic acid A inhibits the reaction [Arsenic Trioxide results in increased positive regulation of reactive oxygen species biosynthetic process], in Heart Ventricles, Myocytes, Cardiac, Cell Line (PMID 28391263)
- 4-(4-fluorophenyl)-2-(4-hydroxyphenyl)-5-(4-pyridyl)imidazole inhibits the reaction [Arsenic Trioxide results in increased positive regulation of receptor signaling pathway via JAK-STAT], in Microglia, Cell Line (PMID 27174766)
- 4-(4-fluorophenyl)-2-(4-hydroxyphenyl)-5-(4-pyridyl)imidazole inhibits the reaction [[Arsenic Trioxide results in increased positive regulation of receptor signaling pathway via JAK-STAT] which affects the localization of STAT3 protein], in Microglia, Cell Line (PMID 27174766)
- Arsenic Trioxide results in increased positive regulation of receptor signaling pathway via JAK-STAT, in Microglia, Cell Line (PMID 27174766)
- [Arsenic Trioxide results in increased positive regulation of receptor signaling pathway via JAK-STAT] which affects the localization of STAT3 protein, in Microglia, Cell Line (PMID 27174766)
- pyrazolanthrone inhibits the reaction [Arsenic Trioxide results in increased positive regulation of receptor signaling pathway via JAK-STAT], in Microglia, Cell Line (PMID 27174766)
- pyrazolanthrone inhibits the reaction [[Arsenic Trioxide results in increased positive regulation of receptor signaling pathway via JAK-STAT] which affects the localization of STAT3 protein], in Microglia, Cell Line (PMID 27174766)
- Arsenic Trioxide results in increased positive regulation of superoxide anion generation, in Hepatocytes, Cells, Cultured (PMID 24634002)
- Arsenic Trioxide results in decreased positive regulation of superoxide dismutase activity, in Kidney (PMID 26184899)
- Arsenic Trioxide results in decreased positive regulation of superoxide dismutase activity, in Brain (PMID 26184899)
- Arsenic Trioxide results in decreased positive regulation of superoxide dismutase activity, in Heart (PMID 26560635)
- Arsenic Trioxide results in decreased positive regulation of superoxide dismutase activity, in Liver (PMID 27713174)
- Arsenic Trioxide results in decreased positive regulation of superoxide dismutase activity, in Heart Ventricles, Myocytes, Cardiac, Cells, Cultured (PMID 25144547)
- Arsenic Trioxide results in decreased positive regulation of superoxide dismutase activity, in Heart Ventricles, Myocytes, Cardiac, Cell Line (PMID 28391263)
- Arsenic Trioxide results in increased positive regulation of superoxide dismutase activity, in Osteoblasts, Cells, Cultured (PMID 27592447)
- [boric acid co-treated with Arsenic Trioxide] results in decreased positive regulation of superoxide dismutase activity, in Kidney (PMID 26184899)
- [boric acid co-treated with Arsenic Trioxide] results in decreased positive regulation of superoxide dismutase activity, in Brain (PMID 26184899)
- Genistein inhibits the reaction [Arsenic Trioxide results in decreased positive regulation of superoxide dismutase activity], in Heart Ventricles, Myocytes, Cardiac, Cells, Cultured (PMID 25144547)
- oxymatrine inhibits the reaction [Arsenic Trioxide results in decreased positive regulation of superoxide dismutase activity], in Liver (PMID 27713174)
- Resveratrol inhibits the reaction [Arsenic Trioxide results in decreased positive regulation of superoxide dismutase activity], in Heart Ventricles, Myocytes, Cardiac, Cells, Cultured (PMID 25144547)
- salvianolic acid A inhibits the reaction [Arsenic Trioxide results in decreased positive regulation of superoxide dismutase activity], in Heart Ventricles, Myocytes, Cardiac, Cell Line (PMID 28391263)
- Arsenic Trioxide results in decreased potassium ion homeostasis, in Heart (PMID 28494415)
- [Arsenic Trioxide results in decreased potassium ion homeostasis] which results in decreased abundance of Potassium, in Heart (PMID 28494415)
- Eugenol inhibits the reaction [Arsenic Trioxide results in decreased potassium ion homeostasis], in Heart (PMID 28494415)
- Eugenol inhibits the reaction [[Arsenic Trioxide results in decreased potassium ion homeostasis] which results in decreased abundance of Potassium], in Heart (PMID 28494415)
- [Arsenic Trioxide co-treated with Curcumin] inhibits the reaction [[Cisplatin results in increased protein hydroxylation] which results in increased abundance of Hydroxyproline], in Kidney (PMID 31612257)
- Arsenic Trioxide inhibits the reaction [[Cisplatin results in increased protein hydroxylation] which results in increased abundance of Hydroxyproline], in Kidney (PMID 31612257)
- Arsenic Trioxide affects protein import into nucleus, in Embryo, Mammalian, Myocytes, Cardiac (PMID 34037972)
- [Arsenic Trioxide affects protein import into nucleus] which results in increased import of RELA protein, in Embryo, Mammalian, Myocytes, Cardiac (PMID 34037972)
- Phloretin inhibits the reaction [[Arsenic Trioxide affects protein import into nucleus] which results in increased import of RELA protein], in Embryo, Mammalian, Myocytes, Cardiac (PMID 34037972)
- Arsenic Trioxide results in increased protein oxidation, in Heart (PMID 26560635)
- Arsenic Trioxide results in increased protein oxidation, in Kidney (PMID 32919218)
- trans-sodium crocetinate inhibits the reaction [Arsenic Trioxide results in increased protein oxidation], in Kidney (PMID 32919218)
- [Arsenic Trioxide co-treated with Lipopolysaccharides] results in increased pyroptosis, in Pancreas, Insulin-Secreting Cells, Cell Line, Tumor (PMID 30660605)
- Lenalidomide inhibits the reaction [[Arsenic Trioxide co-treated with Lipopolysaccharides] results in increased pyroptosis], in Pancreas, Insulin-Secreting Cells, Cell Line, Tumor (PMID 30660605)
- N-(1,2,3,5,6,7-hexahydro-S-indacen-4-ylcarbamoyl)-4-(2-hydroxy-2-propanyl)-2-furansulfonamide inhibits the reaction [[Arsenic Trioxide co-treated with Lipopolysaccharides] results in increased pyroptosis], in Pancreas, Insulin-Secreting Cells, Cell Line, Tumor (PMID 30660605)
- Taurine inhibits the reaction [[Arsenic Trioxide co-treated with Lipopolysaccharides] results in increased pyroptosis], in Pancreas, Insulin-Secreting Cells, Cell Line, Tumor (PMID 30660605)
- Acetylcysteine inhibits the reaction [Arsenic Trioxide results in increased reactive oxygen species biosynthetic process], in Brain, Cell Line, Tumor (PMID 29610575)
- [alpha-Tocopherol co-treated with Ascorbic Acid] inhibits the reaction [Arsenic Trioxide results in increased reactive oxygen species biosynthetic process], in Myoblasts, Cardiac, Cell Line (PMID 29297235)
- Arsenic Trioxide affects reactive oxygen species biosynthetic process, in Pancreas, Mitochondria (PMID 31332900)
- [Arsenic Trioxide affects reactive oxygen species biosynthetic process] which results in increased abundance of Reactive Oxygen Species, in Pancreas, Mitochondria (PMID 31332900)
- [Arsenic Trioxide co-treated with Berberine] results in increased reactive oxygen species biosynthetic process, in Liver, Mitochondria (PMID 30385301)
- [Arsenic Trioxide co-treated with Berberine] results in increased reactive oxygen species biosynthetic process, in Hepatocytes (PMID 30385301)
- [Arsenic Trioxide co-treated with Metformin] results in increased reactive oxygen species biosynthetic process, in Hepatocytes (PMID 30385301)
- Arsenic Trioxide results in increased reactive oxygen species biosynthetic process, in Liver, Mitochondria (PMID 30385301)
- Arsenic Trioxide results in increased reactive oxygen species biosynthetic process, in Hepatocytes (PMID 30385301)
- Arsenic Trioxide results in increased reactive oxygen species biosynthetic process, in Liver (PMID 28978146)
- Arsenic Trioxide results in increased reactive oxygen species biosynthetic process, in Brain, Cell Line, Tumor (PMID 29610575)
- Arsenic Trioxide results in increased reactive oxygen species biosynthetic process, in Pancreas (PMID 30551535)
- Arsenic Trioxide results in increased reactive oxygen species biosynthetic process, in Heart Ventricles, Myocytes, Cardiac, Cell Line, Mitochondria (PMID 29867492)
- Arsenic Trioxide results in increased reactive oxygen species biosynthetic process, in Myoblasts, Cardiac, Cell Line (PMID 29297235)
- Berberine inhibits the reaction [[Arsenic Trioxide affects reactive oxygen species biosynthetic process] which results in increased abundance of Reactive Oxygen Species], in Pancreas, Mitochondria (PMID 31332900)
- eriodictyol inhibits the reaction [Arsenic Trioxide results in increased reactive oxygen species biosynthetic process], in Liver (PMID 28978146)
- [imperatorin co-treated with Arsenic Trioxide] affects reactive oxygen species biosynthetic process, in Myocytes, Cardiac, Cell Line (PMID 27608960)
- Metformin inhibits the reaction [[Arsenic Trioxide affects reactive oxygen species biosynthetic process] which results in increased abundance of Reactive Oxygen Species], in Pancreas, Mitochondria (PMID 31332900)
- Metformin inhibits the reaction [Arsenic Trioxide results in increased reactive oxygen species biosynthetic process], in Liver, Mitochondria (PMID 30385301)
- salvianolic acid A inhibits the reaction [Arsenic Trioxide results in increased reactive oxygen species biosynthetic process], in Heart Ventricles, Myocytes, Cardiac, Cell Line, Mitochondria (PMID 29867492)
- Taurine inhibits the reaction [Arsenic Trioxide results in increased reactive oxygen species biosynthetic process], in Pancreas (PMID 30551535)
- Apigenin inhibits the reaction [[[Arsenic Trioxide results in increased abundance of Arsenic] which results in increased reactive oxygen species metabolic process] which results in increased abundance of Reactive Oxygen Species], in PC12 Cells, Intracellular Space (PMID 37730986)
- Arsenic Trioxide affects reactive oxygen species metabolic process, in Kidney (PMID 32919218)
- Arsenic Trioxide affects reactive oxygen species metabolic process, in Myocardium (PMID 32920515)
- Arsenic Trioxide affects reactive oxygen species metabolic process, in Heart (PMID 33173984)
- Arsenic Trioxide affects reactive oxygen species metabolic process, in Myocytes, Cardiac, Cell Line (PMID 35195477)
- [Arsenic Trioxide affects reactive oxygen species metabolic process] which results in increased abundance of Reactive Oxygen Species, in Myocardium (PMID 32920515)
- [Arsenic Trioxide affects reactive oxygen species metabolic process] which results in increased abundance of Reactive Oxygen Species, in Heart (PMID 33173984)
- [Arsenic Trioxide affects reactive oxygen species metabolic process] which results in increased abundance of Reactive Oxygen Species, in Kidney (PMID 32919218)
- [Arsenic Trioxide affects reactive oxygen species metabolic process] which results in increased abundance of Reactive Oxygen Species, in Myocytes, Cardiac, Cell Line (PMID 35195477)
- [Arsenic Trioxide results in increased abundance of Arsenic] which results in increased reactive oxygen species metabolic process, in PC12 Cells, Intracellular Space (PMID 37730986)
- [[Arsenic Trioxide results in increased abundance of Arsenic] which results in increased reactive oxygen species metabolic process] which results in increased abundance of Reactive Oxygen Species, in PC12 Cells, Intracellular Space (PMID 37730986)
- crocin inhibits the reaction [[Arsenic Trioxide affects reactive oxygen species metabolic process] which results in increased abundance of Reactive Oxygen Species], in Myocardium (PMID 32920515)
- ferrostatin-1 inhibits the reaction [[Arsenic Trioxide affects reactive oxygen species metabolic process] which results in increased abundance of Reactive Oxygen Species], in Myocytes, Cardiac, Cell Line (PMID 35195477)
- trans-sodium crocetinate inhibits the reaction [[Arsenic Trioxide affects reactive oxygen species metabolic process] which results in increased abundance of Reactive Oxygen Species], in Heart (PMID 33173984)
- trans-sodium crocetinate inhibits the reaction [[Arsenic Trioxide affects reactive oxygen species metabolic process] which results in increased abundance of Reactive Oxygen Species], in Kidney (PMID 32919218)
- Arsenic Trioxide affects regulation of action potential, in Heart Ventricles, Myocytes, Cardiac, Cells, Cultured (PMID 28768059)
- Catechin affects the reaction [Arsenic Trioxide affects regulation of action potential], in Heart Ventricles, Myocytes, Cardiac, Cells, Cultured (PMID 28768059)
- Arsenic Trioxide affects regulation of calcium ion transport, in Heart (PMID 24327821)
- Resveratrol inhibits the reaction [Arsenic Trioxide affects regulation of calcium ion transport], in Heart (PMID 24327821)
- Arsenic Trioxide affects regulation of cytosolic calcium ion concentration, in Heart (PMID 26560635)
- [alpha-Tocopherol co-treated with Ascorbic Acid] inhibits the reaction [Arsenic Trioxide results in decreased regulation of membrane potential], in Myoblasts, Cardiac, Cell Line (PMID 29297235)
- Arsenic Trioxide results in decreased regulation of membrane potential, in Myoblasts, Cardiac, Cell Line (PMID 29297235)
- Arsenic Trioxide affects regulation of mitochondrial membrane permeability, in Liver, Microsomes (PMID 18022205)
- [Arsenic Trioxide co-treated with Calcium] affects regulation of mitochondrial membrane permeability, in Liver, Microsomes (PMID 18022205)
- Ascorbic Acid inhibits the reaction [Arsenic Trioxide affects regulation of mitochondrial membrane permeability], in Liver, Microsomes (PMID 18022205)
- Calcium inhibits the reaction [Dithiothreitol inhibits the reaction [Arsenic Trioxide affects regulation of mitochondrial membrane permeability]], in Liver, Microsomes (PMID 18022205)
- Cyclosporine inhibits the reaction [Arsenic Trioxide affects regulation of mitochondrial membrane permeability], in Liver, Microsomes (PMID 18022205)
- Dithiothreitol inhibits the reaction [Arsenic Trioxide affects regulation of mitochondrial membrane permeability], in Liver, Microsomes (PMID 18022205)
- Arsenic Trioxide affects regulation of mitochondrial membrane potential, in Heart Ventricles, Myocytes, Cardiac, Cell Line (PMID 29867492)
- Arsenic Trioxide affects regulation of mitochondrial membrane potential, in Pancreas, Mitochondria (PMID 31332900)
- [Calcium co-treated with Arsenic Trioxide] affects regulation of mitochondrial membrane potential, in Liver, Mitochondria (PMID 16864106)
- salvianolic acid A inhibits the reaction [Arsenic Trioxide affects regulation of mitochondrial membrane potential], in Heart Ventricles, Myocytes, Cardiac, Cell Line (PMID 29867492)
- Arsenic Trioxide affects regulation of reactive oxygen species metabolic process, in Heart (PMID 24327821)
- Resveratrol inhibits the reaction [Arsenic Trioxide affects regulation of reactive oxygen species metabolic process], in Heart (PMID 24327821)
- Arsenic Trioxide results in increased regulation of ventricular cardiac muscle cell action potential, in Heart Ventricles, Muscle Cells (PMID 28521025)
- fexofenadine inhibits the reaction [Arsenic Trioxide results in increased regulation of ventricular cardiac muscle cell action potential], in Heart Ventricles, Muscle Cells (PMID 28521025)
- Ranolazine inhibits the reaction [Arsenic Trioxide results in increased regulation of ventricular cardiac muscle cell action potential], in Heart Ventricles, Muscle Cells (PMID 28521025)
- [Arsenic Trioxide co-treated with Calcium] results in increased release of cytochrome c from mitochondria, in Liver, Mitochondria (PMID 16405743)
- Arsenic Trioxide results in increased release of cytochrome c from mitochondria, in Bone and Bones, Cell Line, Tumor (PMID 23337567)
- Arsenic Trioxide results in increased response to arsenic-containing substance, in Liver (PMID 27713174)
- Arsenic Trioxide results in increased response to arsenic-containing substance, in Heart (PMID 28494415)
- [Arsenic Trioxide results in increased response to arsenic-containing substance] which results in increased abundance of Arsenic, in Heart (PMID 28494415)
- [Arsenic Trioxide results in increased response to arsenic-containing substance] which results in increased uptake of Arsenic, in Liver (PMID 27713174)
- Eugenol inhibits the reaction [Arsenic Trioxide results in increased response to arsenic-containing substance], in Heart (PMID 28494415)
- Eugenol inhibits the reaction [[Arsenic Trioxide results in increased response to arsenic-containing substance] which results in increased abundance of Arsenic], in Heart (PMID 28494415)
- oxymatrine inhibits the reaction [Arsenic Trioxide results in increased response to arsenic-containing substance], in Liver (PMID 27713174)
- oxymatrine inhibits the reaction [[Arsenic Trioxide results in increased response to arsenic-containing substance] which results in increased uptake of Arsenic], in Liver (PMID 27713174)
- Arsenic Trioxide affects response to oxidative stress, in Heart (PMID 24327821)
- Resveratrol inhibits the reaction [Arsenic Trioxide affects response to oxidative stress], in Heart (PMID 24327821)
- Arsenic Trioxide results in decreased sodium ion homeostasis, in Heart (PMID 28494415)
- [Arsenic Trioxide results in decreased sodium ion homeostasis] which results in increased abundance of Sodium, in Heart (PMID 28494415)
- Eugenol inhibits the reaction [Arsenic Trioxide results in decreased sodium ion homeostasis], in Heart (PMID 28494415)
- Eugenol inhibits the reaction [[Arsenic Trioxide results in decreased sodium ion homeostasis] which results in increased abundance of Sodium], in Heart (PMID 28494415)
- Arsenic Trioxide results in decreased spermatogenesis, in Semen, Spermatozoa (PMID 34062077)
- Arsenic Trioxide results in decreased spermatogenesis, in Testis, Spermatogonia (PMID 34062077)
- Arsenic Trioxide results in decreased spermatogenesis, in Testis, Spermatocytes (PMID 34062077)
- Arsenic Trioxide results in decreased spermatogenesis, in Testis, Spermatids (PMID 34062077)
- Arsenic Trioxide results in decreased spermatogenesis, in Testis, Sertoli Cells (PMID 34062077)
- Arsenic Trioxide results in decreased spermatogenesis, in Testis, Leydig Cells (PMID 34062077)
- Riboflavin inhibits the reaction [Arsenic Trioxide results in decreased spermatogenesis], in Semen, Spermatozoa (PMID 34062077)
- Riboflavin inhibits the reaction [Arsenic Trioxide results in decreased spermatogenesis], in Testis, Spermatogonia (PMID 34062077)
- Riboflavin inhibits the reaction [Arsenic Trioxide results in decreased spermatogenesis], in Testis, Spermatocytes (PMID 34062077)
- Riboflavin inhibits the reaction [Arsenic Trioxide results in decreased spermatogenesis], in Testis, Spermatids (PMID 34062077)
- Riboflavin inhibits the reaction [Arsenic Trioxide results in decreased spermatogenesis], in Testis, Sertoli Cells (PMID 34062077)
- Riboflavin inhibits the reaction [Arsenic Trioxide results in decreased spermatogenesis], in Testis, Leydig Cells (PMID 34062077)
- Arsenic Trioxide results in decreased sperm motility, in Semen (PMID 34062077)
- Riboflavin inhibits the reaction [Arsenic Trioxide results in decreased sperm motility], in Semen (PMID 34062077)
- Arsenic Trioxide results in decreased succinate dehydrogenase (ubiquinone) activity, in Pancreas, Mitochondria (PMID 31332900)
- Apigenin inhibits the reaction [[Arsenic Trioxide results in increased abundance of Arsenic] which results in decreased superoxide dismutase activity], in PC12 Cells (PMID 37730986)
- Arsenic Trioxide results in decreased superoxide dismutase activity, in Liver (PMID 23023136, 23283742, 28978146)
- Arsenic Trioxide results in decreased superoxide dismutase activity, in Kidney (PMID 23283742, 29130132, 37689273)
- Arsenic Trioxide results in decreased superoxide dismutase activity, in Erythrocytes (PMID 29130132)
- Arsenic Trioxide results in decreased superoxide dismutase activity, in Testis (PMID 34062077)
- Arsenic Trioxide results in decreased superoxide dismutase activity, in Heart (PMID 28209094, 29130132)
- Arsenic Trioxide results in decreased superoxide dismutase activity, in Brain (PMID 29130132)
- Arsenic Trioxide results in decreased superoxide dismutase activity, in Lung (PMID 29130132, 38741475)
- Arsenic Trioxide results in decreased superoxide dismutase activity, in Myocardium (PMID 32920515)
- Arsenic Trioxide results in decreased superoxide dismutase activity, in Serum (PMID 33173984)
- [Arsenic Trioxide results in increased abundance of Arsenic] which results in decreased superoxide dismutase activity, in PC12 Cells (PMID 37730986)
- crocin inhibits the reaction [Arsenic Trioxide results in decreased superoxide dismutase activity], in Myocardium (PMID 32920515)
- dapagliflozin inhibits the reaction [Arsenic Trioxide results in decreased superoxide dismutase activity], in Liver (PMID 38070468)
- eriodictyol inhibits the reaction [Arsenic Trioxide results in decreased superoxide dismutase activity], in Liver (PMID 28978146)
- Febuxostat inhibits the reaction [Arsenic Trioxide results in decreased superoxide dismutase activity], in Kidney (PMID 37689273)
- Linseed Oil inhibits the reaction [Arsenic Trioxide results in decreased superoxide dismutase activity], in Heart (PMID 28209094)
- naringenin inhibits the reaction [Arsenic Trioxide results in decreased superoxide dismutase activity], in Liver (PMID 23283742)
- naringenin inhibits the reaction [Arsenic Trioxide results in decreased superoxide dismutase activity], in Kidney (PMID 23283742)
- Nicorandil inhibits the reaction [Arsenic Trioxide results in decreased superoxide dismutase activity], in Lung (PMID 38741475)
- polydatin inhibits the reaction [Arsenic Trioxide results in decreased superoxide dismutase activity], in Liver (PMID 29130132)
- polydatin inhibits the reaction [Arsenic Trioxide results in decreased superoxide dismutase activity], in Kidney (PMID 29130132)
- polydatin inhibits the reaction [Arsenic Trioxide results in decreased superoxide dismutase activity], in Brain (PMID 29130132)
- polydatin inhibits the reaction [Arsenic Trioxide results in decreased superoxide dismutase activity], in Lung (PMID 29130132)
- polydatin inhibits the reaction [Arsenic Trioxide results in decreased superoxide dismutase activity], in Heart (PMID 29130132)
- polydatin inhibits the reaction [Arsenic Trioxide results in decreased superoxide dismutase activity], in Erythrocytes (PMID 29130132)
- Resveratrol inhibits the reaction [Arsenic Trioxide results in decreased superoxide dismutase activity], in Liver (PMID 23023136)
- Riboflavin inhibits the reaction [Arsenic Trioxide results in decreased superoxide dismutase activity], in Testis (PMID 34062077)
- trans-sodium crocetinate inhibits the reaction [Arsenic Trioxide results in decreased superoxide dismutase activity], in Serum (PMID 33173984)
- Arsenic Trioxide results in increased telencephalon development, in Fetus, Cerebrum (PMID 31258454)
- [Arsenic Trioxide results in increased telencephalon development] which results in increased vacuole organization, in Fetus, Cerebrum (PMID 31258454)
- Arsenic Trioxide affects thyroid gland development, in Fetus, Thyroid Gland (PMID 31258454)
- [Arsenic Trioxide affects thyroid gland development] which results in increased vacuole organization, in Fetus, Thyroid Gland (PMID 31258454)
- Arsenic Trioxide affects thyroid gland epithelial cell proliferation, in Fetus, Thyroid Gland (PMID 31258454)
- Arsenic Trioxide affects thyroid hormone metabolic process, in Serum (PMID 31258454)
- [Arsenic Trioxide affects thyroid hormone metabolic process] which results in decreased abundance of Thyroxine, in Serum (PMID 31258454)
- [Arsenic Trioxide affects thyroid hormone metabolic process] which results in decreased abundance of Triiodothyronine, in Serum (PMID 31258454)
- Arsenic Trioxide results in decreased triglyceride homeostasis, in Plasma (PMID 30368975)
- [Arsenic Trioxide results in decreased triglyceride homeostasis] which results in increased abundance of Triglycerides, in Plasma (PMID 30368975)
- boric acid inhibits the reaction [Arsenic Trioxide results in decreased triglyceride homeostasis], in Plasma (PMID 30368975)
- boric acid inhibits the reaction [[Arsenic Trioxide results in decreased triglyceride homeostasis] which results in increased abundance of Triglycerides], in Plasma (PMID 30368975)
- [Propylthiouracil affects triglyceride metabolic process] which results in increased abundance of Arsenic Trioxide, in Liver (PMID 34047416)
- syringic acid inhibits the reaction [[Propylthiouracil affects triglyceride metabolic process] which results in increased abundance of Arsenic Trioxide], in Liver (PMID 34047416)
- Thyroxine inhibits the reaction [[Propylthiouracil affects triglyceride metabolic process] which results in increased abundance of Arsenic Trioxide], in Liver (PMID 34047416)
- Arsenic Trioxide results in increased ubiquinol-cytochrome-c reductase activity, in Liver, Microsomes (PMID 18022205)
- Dithiothreitol inhibits the reaction [Arsenic Trioxide results in increased ubiquinol-cytochrome-c reductase activity], in Liver, Microsomes (PMID 18022205)
- Arsenic Trioxide affects urate metabolic process, in Serum (PMID 37689273)
- [Arsenic Trioxide affects urate metabolic process] which results in increased abundance of Uric Acid, in Serum (PMID 37689273)
- Arsenic Trioxide results in decreased urate metabolic process, in Plasma (PMID 30368975)
- [Arsenic Trioxide results in decreased urate metabolic process] which results in increased abundance of Urea, in Plasma (PMID 30368975)
- boric acid inhibits the reaction [Arsenic Trioxide results in decreased urate metabolic process], in Plasma (PMID 30368975)
- boric acid inhibits the reaction [[Arsenic Trioxide results in decreased urate metabolic process] which results in increased abundance of Urea], in Plasma (PMID 30368975)
- Arsenic Trioxide affects urea metabolic process, in Serum (PMID 37689273)
- [Arsenic Trioxide affects urea metabolic process] which results in increased abundance of Urea, in Serum (PMID 37689273)
- [Arsenic Trioxide co-treated with Curcumin] inhibits the reaction [[Cisplatin affects urea metabolic process] which results in increased abundance of Urea], in Urine (PMID 31612257)
- [Arsenic Trioxide co-treated with Curcumin] inhibits the reaction [[Cisplatin affects urea metabolic process] which results in increased abundance of Urea], in Serum (PMID 31612257)
- Arsenic Trioxide inhibits the reaction [[Cisplatin affects urea metabolic process] which results in increased abundance of Urea], in Serum (PMID 31612257)
- Arsenic Trioxide inhibits the reaction [[Cisplatin affects urea metabolic process] which results in increased abundance of Urea], in Urine (PMID 31612257)
- Curcumin promotes the reaction [Arsenic Trioxide inhibits the reaction [[Cisplatin affects urea metabolic process] which results in increased abundance of Urea]], in Serum (PMID 31612257)
- Febuxostat inhibits the reaction [[Arsenic Trioxide affects urea metabolic process] which results in increased abundance of Urea], in Serum (PMID 37689273)
- Arsenic Trioxide results in increased vacuole organization, in Liver, Hepatocytes (PMID 23023136)
- Arsenic Trioxide results in increased vacuole organization, in Fetus, Thyroid Gland (PMID 31258454)
- Arsenic Trioxide results in increased vacuole organization, in Fetus, Cerebrum (PMID 31258454)
- Resveratrol inhibits the reaction [Arsenic Trioxide results in increased vacuole organization], in Liver, Hepatocytes (PMID 23023136)
- 9-phenanthrol inhibits the reaction [Arsenic Trioxide inhibits the reaction [Acetylcholine inhibits the reaction [Phenylephrine results in increased vasoconstriction]]], in Mesenteric Arteries (PMID 31054354)
- Arsenic Trioxide inhibits the reaction [Acetylcholine inhibits the reaction [Phenylephrine results in increased vasoconstriction]], in Mesenteric Arteries (PMID 31054354)
